EBI3+IL27
Organism: Homo sapiens

Receptors in cell-cell communication lists:
1. IL27RA+IL6ST: listed by CellChatDB (via LIANA), CellPhoneDB (via LIANA), CellPhoneDB v5, ICELLNET (via LIANA), ICELLNET v2, LIANA consensus, OmniPath ligrecextra; Signaling by Interleukin; ligand-receptor; Cytokine: type 1; PMID 14764690, 9143707, 25861977